Organism: Tribolium castaneum (Red flour beetle)

Sub-pathway: L-kynurenine from L-tryptophan
Step 1 of 2: Tryptophan 2,3-dioxygenase, UniProt Q95NN1, EC 1.13.11.11
  L-tryptophan + O2 = N-formyl-L-kynurenine [RHEA:24536]
  Cofactors: heme
  Function: Heme-dependent dioxygenase that catalyzes the oxidative cleavage of the L-tryptophan (L-Trp) pyrrole ring and converts L-tryptophan to N-formyl-L-kynurenine. Catalyzes the oxidative cleavage of the indole moiety (By similarity). Required for normal eye pigmentation.
  Evidence for the pathway: by sequence model

Pathway: L-tryptophan degradation via kynurenine pathway (amino-acid degradation) in Tribolium castaneum (Red flour beetle).
